SBML model, repository sybila/biodivine-boolean-models: Signal Transduction in Fibroblasts (part 2 of 4)

Publication: PMID 18250321

This model represents a set of generic, commonly expressed receptor signaling pathways, including EGFR, G-protein-coupled receptor (alpha i, alpha q, alpha 12/13, and alpha s ligands), integrin, and stress pathways.

- Mekk2: symbol S_95; in cytosol; initial 0; levels 0-1
- RalGDS: symbol S_96; in cytosol; initial 0; levels 0-1
- MLK1: symbol S_98; in cytosol; initial 0; levels 0-1
- Ga_1213: symbol S_99; in cytosol; initial 0; levels 0-1
- Talin: symbol S_100; in cytosol; initial 0; levels 0-1. Uniprot ID: Q9Y490
- Gas: symbol S_101; in cytosol; initial 0; levels 0-1
- ASK1: symbol S_102; in cytosol; initial 0; levels 0-1. Uniprot ID: Q99683
- Vinc: symbol S_103; in cytosol; initial 0; levels 0-1. Vinculin
- Ral: symbol S_104; in cytosol; initial 0; levels 0-1
- TAO_12: symbol S_105; in cytosol; initial 0; levels 0-1
- Gab1: symbol S_106; in cytosol; initial 0; levels 0-1. GRB2-associated binding protein 1 UniProt ID: Q13480
- PLC_g: symbol S_107; in cytosol; initial 0; levels 0-1. Phospholipase C, gamma 1 (PLCG1) UniProt Accession ID: P19174 Gene Name: PLCG1 NCBI Gene ID: 5535
- Sek1: symbol S_108; in cytosol; initial 0; levels 0-1. Also known as MKK4 or MAP2K4. Uniprot ID: P45985
- p120RasGAP: symbol S_109; in cytosol; initial 0; levels 0-1
- Mekk3: symbol S_110; in cytosol; initial 0; levels 0-1. Mitogen-activated protein kinase kinase kinase 3 [Homo sapiens(human)]
- Akt: symbol S_111; in cytosol; initial 0; levels 0-1. v-akt murine thymoma viral oncogene homolog 1 [Homo sap
- Tab_12: symbol S_112; in cytosol; initial 0; levels 0-1
- DAG: symbol S_113; in cytosol; initial 0; levels 0-1. Diacylglycerol PubChem ID: 6026790
- Cbp: symbol S_114; in cytosol; initial 0; levels 0-1. membrane-anchored scaffold protein for Csk
- Sos: symbol S_115; in cytosol; initial 0; levels 0-1. Son of sevenless homolog 1 (Drosophila) [Homo sapiens (human)] Uniprot ID: Q07889
- MKPs: symbol S_116; in cytosol; initial 0; levels 0-1
- Palpha_iR: symbol S_117; in cytosol; initial 0; levels 0-1
- ILK: symbol S_118; in cytosol; initial 0; levels 0-1
- Palpha_qR: symbol S_120; in cytosol; initial 0; levels 0-1
- MKK3: symbol S_121; in cytosol; initial 0; levels 0-1. Mitogen-activated protein kinase kinase 3 [Homo sapiens(human)]
- Rac: symbol S_122; in cytosol; initial 0; levels 0-1. Uniprot ID: P15153 Uniprot ID: P31749 Uniprot ID: P60763
- GRK: symbol S_124; in cytosol; initial 0; levels 0-1. G protein-coupled receptor kinase (unspecified)
- Ca: symbol S_125; in cytosol; initial 0; levels 0-1. Calcium Ion PubChem ID:
- PTPa: symbol S_126; in cytosol; initial 0; levels 0-1
- Mekk1: symbol S_127; in cytosol; initial 0; levels 0-1. Mitogen-activated protein kinase kinase kinase 1 UniProt ID: Q13233
- PIP2_34: symbol S_128; in cytosol; initial 0; levels 0-1. Phosphatidylinositol (3,4)-biphosphate.
- IP3R1: symbol S_129; in cytosol; initial 0; levels 0-1. Uniprot ID: Q14643
- Fak: symbol S_130; in cytosol; initial 0; levels 0-1. Protein tyrosine kinase 2 [Homo sapiens (human)]
- Gbg_1213: symbol S_131; in cytosol; initial 0; levels 0-1
- Mekk4: symbol S_132; in cytosol; initial 0; levels 0-1. Mitogen-activated protein kinase kinase kinase 4 Uniprot ID: Q9Y6R4 Gene Name: MAP3K4
- Cdc42: symbol S_133; in cytosol; initial 0; levels 0-1. Cell division cycle 42 [Homo sapiens (human)]
- PKC_primed: symbol S_134; in cytosol; initial 0; levels 0-1
- PIP3_345: symbol S_135; in cytosol; initial 0; levels 0-1. Phosphatidylinositol (3,4,5)-triphosphate.
- IL1_TNFR: symbol S_136; in cytosol; initial 0; levels 0-1
- PLD: symbol S_137; in cytosol; initial 0; levels 0-1. Uniprot ID: Q13393 Uniprot ID: O14939 Uniprot ID: Q8N7P1 Uniprot ID: Q8IV08
- p190RhoGAP: symbol S_138; in cytosol; initial 0; levels 0-1
- MLCP: symbol S_139; in cytosol; initial 0; levels 0-1

Logical rules
- ARF: level 1 if S_2 = 1 or S_135 = 1; otherwise 0
   inputs: PIP3_345 (activates), PIP2_45 (activates)
   ARF is a small GTPase that is regulated by numerous GEF's and GAP's [2], but the full details of ARF regulation is not well known and outside the scope of this model. It is known, however, that phospholipids are critical to the regulation of ARF and its GEF's and GAP's [15, 6, 9, 10, 4, 7, 11, 5, 14]. Thus, in the model ARF will be positively regulated by PIP2_45 and PIP3_345 in an OR relation.
- PIP2_45: level 1 if S_56 = 1 and S_47 = 1 or S_2 = 1 or S_83 = 1 and S_135 = 1; otherwise 0
   inputs: PI4K (activates), PI5K (activates), PTEN (activates), PIP3_345 (activates), PIP2_45 (activates), PLC_B (inhibits), PLC_g (inhibits), PI3K (inhibits)
   PIP_4 [43, 26, 49, 39, 45, 40, 32, 44, 23] AND PI5K [35, 6, 53, 7, 25, 9, 16, 3, 45, 40, 44, 23] can create PIP2_45. Another way is if PTEN and PIP3_345 are ON, PTEN will dephosphorylate PIP3_345 and create PIP2_45 [27, 46, 49, 52, 19, 7, 49, 4, 54, 44]. PLC_g OR PLC_B is a negative regulator [11, 43, 34, 48, 36, 16, 39, 7, 31, 28, 10, 2, 26, 53, 52, 1, 47] if PIP2_45 is ON [44] but are not strong enough to eliminate all the PIP2_45. PI3K phosphorylates PIP2_45 to PIP3_345 (thus eliminating PIP2_45), so it is also a negative regulator [28, 17, 10, 37, 18, 12, 42, 13, 54, 38, 20, 41, 5, 26, 24,
- Gbg_s: level 1 if S_28 = 1 and not (S_3 = 1) and not (S_101 = 1) or S_101 = 1; otherwise 0
   inputs: alpha_sR (activates), Gbg_s (inhibits), Gas (dual effect)
   Gbg_s is an idealized Gbg that specifically binds Gas. Gbg_s is activated by the GPCR alpha-s_R when it is associated with Gas (i.e., when both Gas and Gbg_s are OFF). It is deactivated when Gas is GDP-bound (OFF) (and Gbg_s is OFF) unless they are both OFF and alpha-s_R is ON. If Gas is ON, then Gbg_s is separated and is ON. {[8, 1, 9, 6, 7, 3, 2] }
- AC: level 1 if S_75 = 1 and S_97 = 1 and S_101 = 1 and S_87 = 1; otherwise 0
   inputs: Gas (activates), Integrins (activates), ECM (activates), Gbg_i (activates)
   AC in the model is based on AC 4 and AC 7 because of their wide-spread distribution. Gas stimulates AC [18, 7, 3, 20, 12, 5, 13], Gai does not inhibit AC 4 or 7 [13, 16] so it is not included as an input. Gbg_i stimulates AC 4 and 7 [13, 19], but only in conjunction with GTP-bound Gas [19, 12, 8]. We are defining AC as ON at the activity level achieved when both Gas and Gbg are ON, so they are in an AND. PKC can stimulate AC 4 or 7, but it does not appear to be necessary for AC 4 or 7 activation [13, 16] so it is included as an input but it drops out of the logic. Moreover, cAMP/PKA pathway is
- Raf_Rest: level 1 if S_78 = 1 and not (S_5 = 1) and not (S_43 = 1) or S_5 = 1 and not (S_78 = 1) or not (S_5 = 1 or S_78 = 1 or S_43 = 1); otherwise 0
   inputs: Raf_Rest (dual effect), Raf_DeP (dual effect), Raf (inhibits)
   DEFAULT CONTENT
- p38: level 1 if S_108 = 1 and not (S_67 = 1 or S_116 = 1) or S_121 = 1 and not (S_67 = 1 or S_116 = 1) or S_77 = 1 and not (S_67 = 1 or S_116 = 1); otherwise 0
   inputs: MKK3 (activates), MKK6 (activates), MKPs (inhibits), PP2A (inhibits), Sek1 (activates)
   DEFAULT CONTENT
- AA: level 1 if S_63 = 1; otherwise 0
   inputs: PLA2 (activates)
   AA is activated by PLA2 [1-7].
- RhoK: level 1 if S_35 = 1; otherwise 0
   inputs: Rho (activates)
   Rho is a positive regulator [9, 3, 2, 8].
- Pix_Cool: level 1 if S_135 = 1 and S_31 = 1 or S_128 = 1 and S_31 = 1; otherwise 0
   inputs: PIP2_34 (activates), PIP3_345 (activates), B_Parvin (activates)
   Pix_Cool activation requires PI3P's (the products of PI3K). This is necessary for the localization and/or orientation of Pix_Cool at the membrane [4, 8, 6, 5, 2]. However, PI3P's alone do not fully activate Pix_Cool [4]; B_Parvin binding is necessary as well [9]. After Pix_Cool is at the membrane, the presence of Gbg_i+Pak, Cdc42GTP/GDP, or RacGTP/GDP will cause Pix_Cool to be activated specifically for Rac, nonspecifically for Rac or Cdc42, or inhibited. Therefore, the only inputs to Pix_Cool will be PI3P's and B_Parvin. When B_Parvin AND {PIP3_345 OR PIP2_34} are ON, Pix_Cool will be 'ON' an
- Trafs: level 1 if S_136 = 1; otherwise 0
   inputs: IL1_TNFR (activates)
   Trafs are stimulated by IL1_TNFR [2, 1, 6, 3, 4, 5]
- AND_34: level 1 if S_42 = 1; otherwise 0
   inputs: Cas (activates)
   AND_3_4 is positively regulated by Cas [2, 3, 4, 5, 1].
- CaMK: level 1 if S_18 = 1 and S_55 = 1; otherwise 0
   inputs: CaM (activates), PP2A (inhibits), CaMKK (activates)
   CamKK and CaM are activatiors of CaMK [2, 5, 4, 8], in an AND relationship [5]. PP2A is a negative regulator [7, 1, 6, 3, 4], but is not dominant to the stimulators above [5].
- alpha_qR: level 1 if S_13 = 1 and not (S_58 = 1 and (S_117 = 1 or not (S_34 = 1) and not (S_13 = 1) and not (S_117 = 1))) or S_117 = 1 and not (S_58 = 1) and not (S_58 = 1 and (S_117 = 1 or not (S_34 = 1) and not (S_13 = 1) and not (S_117 = 1))) or S_34 = 1 and not (S_58 = 1 and (S_117 = 1 or not (S_34 = 1) and not (S_13 = 1) and not (S_117 = 1))); otherwise 0
   inputs: alpha_qL (dual effect), B_Arrestin (inhibits), alpha_qR (dual effect), Palpha_iR (dual effect)
   alpha-q_R is stimulated by its ligand alpha-q_lig. GRK phosphorylates alpha-q_R, but this has no effect on its own [10, 6, 4, 9, 8]. When GRK does phosphorylate alpha-q_R, B_Arrestin has to be ON to turn alpha-q_R OFF [5, 1]. GRK only phosphorylates alpha-q_R when alpha-q_R is ON [6], so alpha-q_R will be an input to itself. The external inputs will not be dominant to the negative regulators (otherwise the negative regulators really have no effect). Note, our GPCRs are separated into two nodes so that more realistic and precise simulation can be conducted. Since the phosphorylation of GPCRs an
- Graf: level 1 if S_130 = 1 and S_82 = 1; otherwise 0
   inputs: Src (activates), Fak (activates)
   Graf is activated by Fak {[6, 4, 3, 8, 7]}. Fak must be phosphorylated by Src for Graf to be activated so Fak is AND with Src.
- RhoGDI: level 1 if not (S_27 = 1 or S_2 = 1 or S_7 = 1) or not (S_27 = 1 or S_2 = 1 or S_7 = 1); otherwise 0
   inputs: PKC (inhibits), PIP2_45 (inhibits), AA (inhibits)
   PIP2_45 [2, 8, 4, 9, 5, 7], AA [2], or PKC [6] are all negative regulators of RhoGDI. They are in an OR relationship. When PIP2_45, AA and PKC are all OFF, RhoGDI is ON.
- alpha_1213R: level 1 if S_17 = 1 and not (S_58 = 1 and (S_41 = 1 or not (S_36 = 1) and not (S_41 = 1) and not (S_17 = 1))) or S_36 = 1 and not (S_58 = 1 and (S_41 = 1 or not (S_36 = 1) and not (S_41 = 1) and not (S_17 = 1))) or S_41 = 1 and not (S_58 = 1) and not (S_58 = 1 and (S_41 = 1 or not (S_36 = 1) and not (S_41 = 1) and not (S_17 = 1))); otherwise 0
   inputs: alpha_1213L (dual effect), Palpha_1213R (dual effect), alpha_1213R (dual effect), B_Arrestin (inhibits)
   alpha-12_13_R is stimulated by its ligand alpha-12_13. GRK phosphorylates alpha-12_13_R, but this has no effect on its own [13, 4, 5, 6, 12]. When GRK does phosphorylate alpha-12_13_R and B_Arrestin is on, alpha-12_13_R is off [9, 1]. GRK only phosphorylates alpha-12_13_R when alpha-12_13_R is ON [4], so alpha-12_13_R will be an input to itself. The external inputs will not be dominant to the negative regulators (otherwise the negative regulators really have no effect). Note, our GPCRs are separated into two nodes so that more realistic and precise simulation can be conducted. Since the phosph
- CaMKK: level 1 if S_55 = 1; otherwise 0
   inputs: CaM (activates), PKA (inhibits)
   DEFAULT CONTENT
- DOCK180: level 1 if S_44 = 1 and S_135 = 1 and S_42 = 1; otherwise 0
   inputs: Cas (activates), PIP3_345 (activates), Crk (activates)
   DOCK180 is activated by Crk[6, 5, 2, 10, 8] AND Cas[4, 6, 10, 8, 2] AND the recruitment to the plasma membrane by PIP3_345 [5, 9].
- MLK2: level 1 if S_133 = 1 and S_88 = 1 or S_122 = 1 and S_88 = 1; otherwise 0
   inputs: Cdc42 (activates), Rac (activates), SAPK (activates)
   MLK2 is activated by Rac OR Cdc42 [6, 4, 2]. SAPK phosphorylates MLK2 and appears to be necessary for MLK2-activated apoptosis [3, 5]. However, with no negative regulators of MLK2 activity described, we will not make SAPK sufficient for MLK2 activation.
- EGFR: level 1 if S_13 = 1 and S_27 = 1 and S_125 = 1 or S_123 = 1 and not (S_27 = 1) or S_17 = 1 and S_27 = 1 and S_125 = 1 or S_48 = 1 and S_27 = 1 and S_125 = 1; otherwise 0
   inputs: alpha_iR (activates), PKC (dual effect), alpha_1213R (activates), Ca (activates), alpha_qR (activates), EGF (activates)
   EGF dimerizes EGFRs and cuases internalizations which eventually interupts signalling from EGFR [28]. The stimulation of EGFR by EGF is not possible if PKC is ON. PKC phosphorylates EGFR_PM, which prevents EGFR_PM from dimerizing, thus being regulated by EGF.[28, 8, 12, 24, 26, 36] PTP1b is also a negative regulator of EGFR_PM, but there is no affect in vivo when it is knocked out [31], so it falls out of the logic. EGF is a positive regulator [4, 38, 30, 18, 36, 20, 8, 1, 5] unless, as mentioned above, PKC is ON. However, when PKC blocks the stimulation of EGFR by EGF, it makes it possible fo
- Trx: level 1 if S_14 = 1 or S_10 = 1; otherwise 0
   inputs: Trafs (activates), Stress (activates)
   Trx will be called OFF when it is reduced and ON when it is oxidized. It is normally OFF (reduced) and is turned on by Stress (particularly oxidative stress) [1]
- Raf_Loc: level 1 if S_24 = 1 and not (S_43 = 1) or S_90 = 1 and S_78 = 1 and not (S_24 = 1); otherwise 0
   inputs: Raf_Loc (dual effect), Raf_DeP (activates), Raf (inhibits), Ras (activates)
   DEFAULT CONTENT
- Palpha_sR: level 1 if S_28 = 1 and S_124 = 1; otherwise 0
   inputs: alpha_sR (activates), GRK (activates)
   DEFAULT CONTENT
- Gbg_q: level 1 if S_84 = 1 or S_13 = 1 and not (S_84 = 1) and not (S_26 = 1); otherwise 0
   inputs: Gbg_q (inhibits), Gaq (dual effect), alpha_qR (activates)
   Gbg_q is an idealized Gbg that specifically binds Gaq. Gbg_q is activated by the GPCR a1-AR when it is associated with Gaq (i.e., when both Gaq and Gbg_q are OFF). It is deactivated when Gaq is GDP-bound (OFF) unless they are both OFF and alpha-q_R is ON. If Gaq is ON, then Gbg_q is separated and is ON. {[8, 1, 9, 6, 7, 3, 2]}
- PKC: level 1 if S_113 = 1 and S_125 = 1 and S_134 = 1 and not (S_22 = 1 and S_27 = 1) or S_7 = 1 and S_125 = 1 and S_134 = 1 and not (S_22 = 1 and S_27 = 1) or S_27 = 1 and not (S_67 = 1) and not (S_22 = 1) and not (S_22 = 1 and S_27 = 1); otherwise 0
   inputs: DAG (activates), PKC (activates), PP2A (inhibits), Ca (activates), Trx (inhibits), AA (activates), PKC_primed (activates)
   Proposed narrative: PP2A and Trx (dominant) are negative regulators: both of them turn PKC OFF when PKC is ON. When PKC is ON, PP2A is OFF and Trx is OFF, PKC will be ON. PKC can be activated when PKC_primed AND Ca AND (DAG OR AA). Original narrative: DAG activates PKC [41, 47, 27, 14, 26, 22, 34, 10, 9, 13, 35, 24, 4, 32, 37, 17, 3, 36, 46, 21, 30]. Ca can activate PKC [6, 23, 35, 48, 15, 24, 5]. These two are an AND relation. PDK1 is associated with activation of PKC [9, 32, 42, 28, 25, 2, 31, 38], but it appears that PDK1 is necessary but not sufficient to activate inactive PKC [, 32], but
- alpha_sR: level 1 if S_119 = 1 and not (S_58 = 1 and (not (S_28 = 1) and not (S_119 = 1) and not (S_25 = 1) or S_25 = 1)) or S_28 = 1 and not (S_58 = 1 and (not (S_28 = 1) and not (S_119 = 1) and not (S_25 = 1) or S_25 = 1)) or S_25 = 1 and not (S_58 = 1) and not (S_58 = 1 and (not (S_28 = 1) and not (S_119 = 1) and not (S_25 = 1) or S_25 = 1)); otherwise 0
   inputs: alpha_sR (dual effect), B_Arrestin (inhibits), alpha_sL (dual effect), Palpha_sR (dual effect)
   alpha-s_R is stimulated by its ligand alpha-s_lig. GRK phosphorylates alpha-s_R, but this has no effect on its own [13, 4, 2, 6, 12]. When GRK does phosphorylate alpha-s_R, B_Arrestin has to be ON in order to turn alpha-s_R OFF [10, 1]. GRK only phosphorylates alpha-s_R when alpha-s_R is ON [4], so alpha-s_R will be an input to itself. The external inputs will not be dominant to the negative regulators (otherwise the negative regulators really have no effect). Note, our GPCRs are separated into two nodes so that more realistic and precise simulation can be conducted. Since the phosphorylation
- PLC_B: level 1 if S_84 = 1 or S_87 = 1 and S_29 = 1 and not (S_32 = 1 and not (S_84 = 1)); otherwise 0
   inputs: PKA (inhibits), Gaq (dual effect), Gbg_i (activates), PLC_B (activates)
   Gaq turns on PLC_B [14, 5, 2, 7, 3, 9], and after PLC_B opens up (from the Gaq stimulation), Gbg_i can also activate it [9, 8]. Gbg_i cannot activate on it's own [12, 14, 13, 10]. Thus, if PLC_B is ON AND Gbg_i is ON, PLC_B will stay ON [10, 13]. PKA is negative [12, 1], but only if Gaq is off. So PKA is dominant to Gbg_i [13], but not Gaq [13].
- Tpl2: level 1 if S_10 = 1; otherwise 0
   inputs: Trafs (activates)
   Tpl2 is activated by Trafs [1]
- B_Parvin: level 1 if S_118 = 1; otherwise 0
   inputs: ILK (activates)
   ILK is necessary and sufficient to activate B_Parvin. [2, 1]
- PKA: level 1 if S_32 = 1 and S_51 = 1 and not (S_67 = 1 and S_32 = 1) or S_38 = 1 and S_51 = 1 and not (S_67 = 1 and S_32 = 1); otherwise 0
   inputs: PKA (activates), PP2A (inhibits), cAMP (activates), PDK1 (activates)
   cAMP is absolutely required to be ON for PKA to be ON [10, 6, 15, 8, 18, 22, 17, 5] and will keep it ON, unless PP2A is present. PP2A is a negative regulator (dominant), and deactivates PKA if PKA is ON [19]. PDK1 is necessary for the assembly of the mature enzyme [20, 16, 9, 21, 12], but not sufficient for activity [15]. PDK1 only has an effect on inactive PKA [12, 14].
- Rap1: level 1 if S_32 = 1 and (not (S_33 = 1) or not (S_37 = 1)) and S_82 = 1 and S_51 = 1 or S_12 = 1 and (not (S_33 = 1) or not (S_37 = 1)) and S_82 = 1 and S_51 = 1; otherwise 0
   inputs: CaMK (activates), Rap1 (inhibits), PKA (activates), Gai (inhibits), Src (activates), cAMP (activates)
   Rap1 is activated by cAMP [16, 17, 9, 3, 11, 4, 13], and the ability of cAMP to activate Rap1 has been shown to require Src AND PKA [2, 14]. Thus, cAMP, Src, and {PKA OR CaMK} are in a three-way AND. CaMK is OR with PKA because they phosphorylate the same site [10]. This may also explain why PKA is not necessary to activate Rap1 [3]. Gai is a negative regulator of Rap1 through RapGAP [6, 8] which is not included in the network. Since the negative regulation is through GAP activity, Gai will be dominant and turn Rap1 OFF only when Rap1 is ON.
- Rho: level 1 if S_79 = 1 and not (S_16 = 1) and not (S_35 = 1) or S_35 = 1 and not (S_138 = 1) and not (S_15 = 1) and not (S_32 = 1); otherwise 0
   inputs: p190RhoGAP (inhibits), RhoGDI (inhibits), Graf (inhibits), PKA (inhibits), p115RhoGEF (activates), Rho (dual effect)
   PKA is a negative regulator [1, 11], and we are making it dominant (except when GDI is OFF) because it works through phosphorylation that enhances GDI binding [11, 17, 9]. Graf [6, 14, 4], p190RhoGap [20, 16, 18, 33, 22, 8, 28, 21, 24, 31], and RhoGDI [29, 5, 32, 26, 30, 8, 12] are negative regulators as well. If {p190RhoGap OR Graf are ON} AND Rho is ON, Rho will be OFF because they are both Gaps. If {Graf OR p190RhoGap are ON} AND RhoGDI is ON AND Rho is OFF, Rho will be OFF because Rho GDI will keep Rho in the GDP bound state. In the absence of the negative regulators, RhoGEF will turn Rho
- Gai: level 1 if S_48 = 1 and not (S_37 = 1) and not (S_87 = 1) or S_32 = 1 and not (S_37 = 1) and not (S_28 = 1) and not (S_87 = 1) and S_119 = 1 or S_87 = 1 and not (S_39 = 1) and S_37 = 1; otherwise 0
   inputs: alpha_iR (activates), alpha_sR (inhibits), PKA (activates), alpha_sL (activates), Gai (dual effect), Gbg_i (dual effect), RGS (inhibits)
   The main activator of Gai is the GPCR alpha-i_R {[17, 1, 3, 12, 11]}, but alpha-s_R can also stimulate [5, 1, 11]. Gbg_is a GDI for Gai, which keeps Gai OFF when it is OFF {[7, 9, 8, 12]}. PKA is a positive regulator {[5, 1, 13, 15]}. Gai is activated by alpha-i_R when Gai is OFF AND Gbg_is OFF {[1, 7, 9, 8, 5, 1, 11]}. Alternatively, Gai is activated when Gai is OFF AND Gbg_g is OFF AND alpha-s_R is OFF AND PKA is ON and alpha-s_lig are ON {[5, 1, 11, 13, 15]}. RGS is a negative regulator {[10, 6, 2, 14, 18, 12]}. Also, Gai is deactivated by RGS when Gai is GTP-bound (i.e., ON) {[10, 6, 2, 4,